Fatty Acid and Lipid Degradation (MetaCyc pathway class)

ModelSEED biochemistry holds 305 reactions in this class.

Broader classes: Degradation/Utilization/Assimilation

Narrower classes: Acetone Degradation; Bile Acid Degradation; Cholesterol Degradation; Fatty Acid Degradation; Steroid Degradation

Pathways whose reactions all fall in this class (47):
- 10-cis-heptadecenoyl-CoA degradation (yeast) (12 reactions)
- 10-trans-heptadecenoyl-CoA degradation (MFE-dependent, yeast) (6 reactions)
- 10-trans-heptadecenoyl-CoA degradation (reductase-dependent, yeast) (12 reactions)
- 3-phosphoinositide degradation (9 reactions)
- 9-cis, 11-trans-octadecadienoyl-CoA degradation (isomerase-dependent, yeast) (10 reactions)
- acetoacetate degradation (to acetyl CoA) (4 reactions)
- acetone degradation I (to methylglyoxal) (6 reactions)
- acetone degradation II (to acetoacetate) (2 reactions)
- acetone degradation III (to propane-1,2-diol) (5 reactions)
- alkane oxidation (28 reactions)
- anandamide degradation (1 reactions)
- androstenedione degradation (27 reactions)
- bile acids degradation (23 reactions)
- ceramide degradation (5 reactions)
- cholesterol degradation to androstenedione I (cholesterol oxidase) (20 reactions)
- cholesterol degradation to androstenedione II (cholesterol dehydrogenase) (25 reactions)
- diacylglycerol biosynthesis (PUFA enrichment in oilseed) (1 reactions)
- fatty acid α-oxidation I (16 reactions)
- fatty acid α-oxidation II (6 reactions)
- fatty acid α-oxidation III (9 reactions)
- fatty acid β-oxidation (peroxisome, yeast) (24 reactions)
- fatty acid β-oxidation I (7 reactions)
- fatty acid β-oxidation II (peroxisome) (17 reactions)
- fatty acid β-oxidation III (unsaturated, odd number) (1 reactions)
- fatty acid β-oxidation VI (peroxisome) (26 reactions)
- fatty acid beta-oxidation V (unsaturated, odd number, di-isomerase-dependent) (5 reactions)
- glycerol degradation I (2 reactions)
- glycocholate metabolism (bacteria) (7 reactions)
- mitochondrial L-carnitine shuttle (5 reactions)
- oleate β-oxidation (3 reactions)
- oleate β-oxidation (isomerase-dependent, yeast) (4 reactions)
- oleate β-oxidation (reductase-dependent, yeast) (3 reactions)
- oleate β-oxidation (thioesterase-dependent, yeast) (2 reactions)
- phosphatidylcholine resynthesis via glycerophosphocholine (3 reactions)
- phosphatidylglycerol degradation (1 reactions)
- phospholipases (5 reactions)
- plasmalogen degradation (10 reactions)
- sitosterol degradation to androstenedione (18 reactions)
- sophorosyloxydocosanoate deacetylation (2 reactions)
- sphingolipid recycling and degradation (yeast) (13 reactions)
- sphingosine and sphingosine-1-phosphate metabolism (10 reactions)
- superpathway of cholesterol degradation I (cholesterol oxidase) (47 reactions)
- superpathway of cholesterol degradation II (cholesterol dehydrogenase) (52 reactions)
- superpathway of testosterone and androsterone degradation (35 reactions)
- testosterone and androsterone degradation to androstendione (8 reactions)
- triacylglycerol degradation (8 reactions)
- unsaturated, even numbered fatty acid β-oxidation (12 reactions)